EC 2.1.1.244: protein N-terminal methyltransferase

Reaction catalysed:
- N-terminal L-alanyl-L-prolyl-L-lysyl-[protein] + 3 S-adenosyl-L-methionine = N-terminal N,N,N-trimethyl-L-alanyl-L-prolyl-L-lysyl-[protein] + 3 S-adenosyl-L-homocysteine + 3 H(+)
- N-terminal L-seryl-L-prolyl-L-lysyl-[protein] + 3 S-adenosyl-L-methionine = N-terminal N,N,N-trimethyl-L-seryl-L-prolyl-L-lysyl-[protein] + 3 S-adenosyl-L-homocysteine + 3 H(+)
- N-terminal L-prolyl-L-prolyl-L-lysyl-[protein] + 2 S-adenosyl-L-methionine = N-terminal N,N-dimethyl-L-prolyl-L-prolyl-L-lysyl-[protein] + 2 S-adenosyl-L-homocysteine + 2 H(+)
Comments:
- This enzyme methylates the N-terminus of target proteins containing the N-terminal motif [Ala/Pro/Ser]-Pro-Lys after the initiator L-methionine is cleaved.
- When the terminal amino acid is L-proline, the enzyme catalyzes two successive methylations of its alpha-amino group.
- When the first amino acid is either L-alanine or L-serine, the enzyme catalyzes three successive methylations.
- The Pro-Lys in positions 2-3 cannot be exchanged for other amino acids.
- Formerly EC 2.1.1.n5.
Class: Transferases (EC 2.-.-.-) > Transferring one-carbon groups (EC 2.1.-.-) > Methyltransferases (EC 2.1.1.-)
Rhea reactions: N-terminal L-alanyl-L-prolyl-L-lysyl-[protein] + 3 S-adenosyl-L-methionine = N-terminal N,N,N-trimethyl-L-alanyl-L-prolyl-L-lysyl-[protein] + 3 S-adenosyl-L-homocysteine + 3 H(+) (RHEA:54712); N-terminal L-seryl-L-prolyl-L-lysyl-[protein] + 3 S-adenosyl-L-methionine = N-terminal N,N,N-trimethyl-L-seryl-L-prolyl-L-lysyl-[protein] + 3 S-adenosyl-L-homocysteine + 3 H(+) (RHEA:54724); N-terminal L-prolyl-L-prolyl-L-lysyl-[protein] + 2 S-adenosyl-L-methionine = N-terminal N,N-dimethyl-L-prolyl-L-prolyl-L-lysyl-[protein] + 2 S-adenosyl-L-homocysteine + 2 H(+) (RHEA:54736)

Swiss-Prot proteins (18 in 17 organisms):
- Ailuropoda melanoleuca (Giant panda): NTMT1 (D2H163)
- Arabidopsis thaliana (Mouse-ear cress): At5g44450 (Q5PP70)
- Bos taurus (Bovine): NTMT1 (Q2T9N3)
- Caenorhabditis briggsae: homt-1 (A8WVR2)
- Caenorhabditis elegans: homt-1 (Q9N4D9)
- Danio rerio (Zebrafish) (Brachydanio rerio): ntmt1 (Q6NWX7)
- Dictyostelium discoideum (Social amoeba): DDB_G0269658 (Q55DH6)
- Drosophila melanogaster (Fruit fly): Ntmt (Q6NN40)
- Homo sapiens (Human): NTMT1 (Q9BV86)
- Mus musculus (Mouse): Ntmt1 (Q8R2U4)
- Oryza sativa subsp. indica (Rice): OsI_13745 (A2XMJ1)
- Oryza sativa subsp. japonica (Rice): Os03g0780900 (Q10CT5)
- Rattus norvegicus (Rat): Ntmt1 (Q5BJX0)
- Saccharomyces cerevisiae (strain ATCC 204508 / S288c) (Baker's yeast): TAE1 (P38340)
- Schizosaccharomyces pombe (strain 972 / ATCC 24843) (Fission yeast): tae1 (O13748)
- Xenopus laevis (African clawed frog): ntmt1-a (Q4KL94), ntmt1-b (Q4KLE6)
- Xenopus tropicalis (Western clawed frog) (Silurana tropicalis): ntmt1 (B1H2P7)
